Category: Tropomodulins
Organism: Homo sapiens
Source: HGNC, mainclass

Members (4):
- TMOD1, TMOD2, TMOD3, TMOD4